Tetrahydrofolate biosynthesis in Mycobacterium bovis (strain ATCC BAA-935 / AF2122/97)

Class: Cofactor biosynthesis

Sub-pathway: 2-amino-4-hydroxy-6-hydroxymethyl-7,8-dihydropteridine diphosphate from 7,8-dihydroneopterin triphosphate
Step 3 of 4: Dihydroneopterin aldolase, gene folB (BQ2027_MB3637C), UniProt P0A581, EC 4.1.2.25, 5.1.99.8, 1.13.11.81
  7,8-dihydroneopterin = 6-hydroxymethyl-7,8-dihydropterin + glycolaldehyde [RHEA:10540]
  7,8-dihydroneopterin = 7,8-dihydromonapterin [RHEA:45328]
  7,8-dihydroneopterin + O2 = 7,8-dihydroxanthopterin + glycolaldehyde + formate + H(+) [RHEA:45332]
  Function: Catalyzes the conversion of 7,8-dihydroneopterin to 6-hydroxymethyl-7,8-dihydropterin, 7,8-dihydromonapterin and 7,8-dihydroxanthopterin, respectively, in equal quantities. After longer incubation times the only product is 6-hydroxymethyl-7,8-dihydropterin.
Step 4 of 4: 2-amino-4-hydroxy-6-hydroxymethyldihydropteridine pyrophosphokinase, gene folK (BQ2027_MB3636C), UniProt P64144, EC 2.7.6.3
  6-hydroxymethyl-7,8-dihydropterin + ATP = (7,8-dihydropterin-6-yl)methyl diphosphate + AMP + H(+) [RHEA:11412]
  Evidence for the pathway: by similarity

Sub-pathway: 7,8-dihydrofolate from 2-amino-4-hydroxy-6-hydroxymethyl-7,8-dihydropteridine diphosphate and 4-aminobenzoate
Step 1 of 2: Dihydropteroate synthase, gene folP1 (BQ2027_MB3638C), UniProt P0A579, EC 2.5.1.15
  (7,8-dihydropterin-6-yl)methyl diphosphate + 4-aminobenzoate = 7,8-dihydropteroate + diphosphate [RHEA:19949]
  Cofactors: Mg(2+)

Sub-pathway: 5,6,7,8-tetrahydrofolate from 7,8-dihydrofolate
Step 1 of 1: Dihydrofolate reductase, gene folA (BQ2027_MB2785C), UniProt P0A547, EC 1.5.1.3
  (6S)-5,6,7,8-tetrahydrofolate + NADP(+) = 7,8-dihydrofolate + NADPH + H(+) [RHEA:15009]
  Function: Key enzyme in folate metabolism. Catalyzes an essential reaction for de novo glycine and purine synthesis, and for DNA precursor synthesis (By similarity).
